Curated chemical-gene interactions, Comparative Toxicogenomics Database
Organism: Meriones unguiculatus

The compound results in increased expression of protein:
- ESR1, ESR2 (PMID 31568827)

The compound results in decreased expression of protein:
- AR (PMID 31568827)

Effects on cell and tissue processes:
- the compound results in increased negative regulation of estradiol secretion, in Blood (PMID 31753310)

Compound: Corn Oil (MeSH D003314)
